MNXR172939: 3-carboxyethylcatechol 2,3-dioxygenase

Reaction: H(+) + O2 + compound 0054366 = 2-Hydroxyhexa-2,4-dienoic acid-6-carboxymethylester
Mass and charge balanced.
Compounds:
- H(+) (MNXM1; mnx:PROTON), H, charge 1, SMILES [H+]
- O2 (MNXM735438; chebi:15379), O2, charge 0, SMILES O=O
- compound 0054366 (MNXM819786; envipathM:650babc9-9d68-4b73-9332-11972ca26f7b/compound/285869a2-b1f7-413e-af12-4cb0fb6c15e6), C8H7O5, charge -1, SMILES O=C([O-])COC1=C(O)C(O)=CC=C1
- 2-Hydroxyhexa-2,4-dienoic acid-6-carboxymethylester (MNXM819785; sabiorkM:31240), C8H8O7, charge 0, SMILES O=C(O)COC(=O)/C=C/C=C(\O)C(=O)O
EC numbers: 1.13.11.16 (3-carboxyethylcatechol 2,3-dioxygenase)

The same reaction in each source database:
- SABIO-RK 15168: O2 + 2,3-Dihydroxyphenoxyacetic acid = 2-Hydroxyhexa-2,4-dienoic acid-6-carboxymethylester
